The functions of the peripheral lamina and the nucleoplasmic LAP2Alpha-lamin A/C complex in the regulation of the pRb/E2F pathway in non-proliferating and proliferating cells
Lamina-associated polypeptide (LAP)2α and other LEM proteins in cancer biology. Andreas Brachner, et al. Adv Exp Med Biol. ;773:143-163. PMC4333762, Figure 4

Hypothetical model of the functions of the peripheral lamina and the nucleoplasmic LAP2α-lamin A/C complex in the regulation of the pRb/E2F pathway in non-proliferating and proliferating cells. In arrested cells the lamina may tether and stabilize hypophosphorylated pRb and serve as platform for efficient PP2A-dependent dephosphorylation of phospho-pRb. The nucleoplasmic LAP2α-lamin A/C complex activates repressor activity of pRb leading to E2F target gene repression. In proliferating cells, ERK may release pRb from the lamina, favoring its cdk-mediated phosphorylation. LAP2α-lamin A/C complexes dissociate from phospho-Rb, allowing E2F activation and E2F target gene expression.
